Pathway figure: Flowchart of the pyrimidine biosynthesis, ammonia transport, and urea cycle pathways observed in foal Nos
Paper: Metabolic, pathological, and genetic analyses of foals neonatal foals that
died in Noma horses. Keiichi HISAEDA, et al. J Equine Sci. 2025 Jun 12;36(2). PMC12360156, F1
Candidate Homo sapiens genes, from OCR of the figure and alias matching: GPT, CPS1, CYP21A2, PM20D1, GOT1, SLC17A5, OTC, MED25

Caption: Flowchart of the pyrimidine biosynthesis, ammonia transport, and urea cycle pathways observed in foal Nos. 54, 55, and 62.Upward, downward, and sideways arrows indicate increase, decrease, and within normal range, respectively. ALT, alanine transaminase; AST, aspartate transaminase; CPS1, carbamoyl-phosphate synthetase 1; OTC, ornithine transcarbamylase; ND, not determined
